One subsystem of iCstr1197FB23 (BioModels MODEL2304270003), a genome-scale metabolic model of Corynebacterium striatum: 14 reactions and 12 genes.

1. Dihydroxy-acid dehydratase (2,3-dihydroxy-3-methylbutanoate), EC 4.2.1.9
   (R)-2,3-Dihydroxy-3-methylbutanoate => 3-Methyl-2-oxobutanoate + H2O  (default)
   Genes: I6J27_10385
   Rhea 24809, 24810; KEGG R04441; MetaNetX MNXR97358

2. 2-isopropylmalate synthase, EC 2.3.3.13
   3-Methyl-2-oxobutanoate + Acetyl-CoA + H2O => 3-Carboxy-3-hydroxy-4-methylpentanoate + CoA + H+  (default)
   Genes: I6J27_02070
   Rhea 21524, 21525; KEGG R01213; MetaNetX MNXR100879

3. 2-isopropylmalate hydratase, EC 4.2.1.33
   2-Isopropylmaleate + H2O <=> 3-Carboxy-3-hydroxy-4-methylpentanoate  (default)
   Genes: I6J27_10080 and I6J27_10085
   Rhea 16293, 16294; KEGG R03968; MetaNetX MNXR100826

4. Valine transaminase, EC 2.6.1.42, 2.6.1.6
   2-Oxoglutarate + L-Valine <=> 3-Methyl-2-oxobutanoate + L-Glutamate  (default)
   Genes: I6J27_07170
   Rhea 24813, 24814; KEGG R01214; MetaNetX MNXR96230

5. Valine-pyruvate aminotransferase, EC 2.6.1.66
   3-Methyl-2-oxobutanoate + L-Alanine <=> Pyruvate + L-Valine  (default)
   Genes: I6J27_13525
   Rhea 22912, 22913; KEGG R01215; MetaNetX MNXR105217

6. 2-aceto-2-hydroxybutanoate synthase, EC 2.2.1.6
   2-Oxobutanoate + H+ + Pyruvate => (S)-2-Aceto-2-hydroxybutanoate + CO2  (default)
   Genes: I6J27_10370 or I6J27_10375 or I6J27_12730
   Rhea 27654, 27655; KEGG R08648; MetaNetX MNXR95260

7. Acetolactate synthase, EC 2.2.1.6
   H+ + 2 Pyruvate => (S)-2-Acetolactate + CO2  (default)
   Genes: I6J27_12730 or (I6J27_10370 and I6J27_10375)
   Rhea 25249, 25250; KEGG R00226; MetaNetX MNXR95271

8. Isoleucine transaminase, EC 2.6.1.42
   2-Oxoglutarate + L-Isoleucine <=> (S)-3-Methyl-2-oxopentanoate + L-Glutamate  (default)
   Genes: I6J27_07170
   Rhea 24801, 24802; KEGG R02199; MetaNetX MNXR96228

9. Leucine transaminase, EC 2.6.1.42, 2.6.1.6, 2.6.1.67
   2-Oxoglutarate + L-Leucine <=> 4-Methyl-2-oxopentanoate + L-Glutamate  (default)
   Genes: I6J27_07170
   Rhea 18321, 18322; KEGG R01090; MetaNetX MNXR96229

10. Dihydroxy-acid dehydratase (2,3-dihydroxy-3-methylpentanoate), EC 4.2.1.9
   (R)-2,3-Dihydroxy-3-methylpentanoate => (S)-3-Methyl-2-oxopentanoate + H2O  (default)
   Genes: I6J27_10385
   Rhea 27694, 27695; KEGG R05070; MetaNetX MNXR97359

11. 3-isopropylmalate dehydrogenase, EC 1.1.1.85
   3-Carboxy-2-hydroxy-4-methylpentanoate + NAD+ => 3-Carboxy-4-methyl-2-oxopentanoate + H+ + NADH  (default)
   Genes: I6J27_10270
   Rhea 10892, 10893; KEGG R04426; MetaNetX MNXR100878

12. 2-Oxo-4-methyl-3-carboxypentanoate decarboxylation, EC 1.1.1.85
   3-Carboxy-4-methyl-2-oxopentanoate + H+ => 4-Methyl-2-oxopentanoate + CO2  (default)
   Genes: none (spontaneous)
   Rhea 25078, 25079; KEGG R01652; MetaNetX MNXR102180

13. 3-isopropylmalate dehydratase, EC 4.2.1.33
   3-Carboxy-2-hydroxy-4-methylpentanoate <=> 2-Isopropylmaleate + H2O  (default)
   Genes: I6J27_10080 and I6J27_10085
   Rhea 10676, 10677; KEGG R04001; MetaNetX MNXR100827

14. L-threonine deaminase, EC 4.3.1.19
   L-Threonine => 2-Oxobutanoate + Ammonium  (default)
   Genes: I6J27_07500 or I6J27_08380
   Rhea 22108, 22109; KEGG R00996; MetaNetX MNXR104714

Genes: I6J27_10370, I6J27_10375, I6J27_12730, I6J27_10385, I6J27_07170, I6J27_10270, I6J27_10080, I6J27_10085, I6J27_02070, I6J27_07500, I6J27_08380, I6J27_13525

Subsystem: Valine, leucine and isoleucine biosynthesis